Automatic matches of the figure's words to Homo sapiens gene names (unchecked): C2, C3, NLRX1, COPD
Automatic matches of the figure's words to Mus musculus gene names (unchecked): fa, C2, ci, C3, Nlrx1

Caption: Summary of NLRX1 working scheme. A, In physiological conditions, NLRX1 is needed for mPTP regulation and opening, maintaining a proper level of mitochondrial respiratory activity by regulating complex I activity and mitochondrial response to fatty acid (FA) carnitine. B, Under pathological conditions (IR [41, 72], Traumatic brain injury (TBI) [73], Rheumatoid arthritis (RA) [32], Chronic obstructive pulmonary disease (COPD) [30], Cancer [12, 77], and HIV [51]), NLRX1 is downregulated. The loss of NLRX1 results in the inhibition of the mPTP, while inducing higher complex I respiratory capacity and slower mitochondrial responses to FA substrates possibly due to impaired mitochondrial permeability of FA. This mitochondrial dysregulation then, possibly due to the impaired inner membrane permeability, activates AMPKα which impairs stress-induced activation of mTOR and the cardioprotective RISK pathway. Further studies are still needed to explore in detail how mitochondrial dysfunction induced by NLRX1 deletion activates AMPKα
Paper: The innate immune receptor NLRX1 is a novel required modulator for mPTP opening: implications for cardioprotection. Y. Xiao, et al. Basic Res Cardiol. 2025 Jun 19;120(4). PMC12325489, F6
Pathway figure: NLRX1 working scheme
